Pathway: ppGpp biosynthesis
Organism: Pectobacterium carotovorum subsp. carotovorum (strain PC1)

Class: Purine metabolism

Sub-pathway: ppGpp from GTP
Step 2 of 2: Guanosine-5'-triphosphate,3'-diphosphate pyrophosphatase, gene gppA (PC1_4014), UniProt C6DHF6, EC 3.6.1.40
  guanosine 3'-diphosphate 5'-triphosphate + H2O = guanosine 3',5'-bis(diphosphate) + phosphate + H(+) [RHEA:13073]
  Function: Catalyzes the conversion of pppGpp to ppGpp. Guanosine pentaphosphate (pppGpp) is a cytoplasmic signaling molecule which together with ppGpp controls the 'stringent response', an adaptive process that allows bacteria to respond to amino acid starvation, resulting in the coordinated regulation of numerous cellular activities.
  Evidence for the pathway: by sequence model
